Type: peptide

Targets:
- GnRH1 receptor [GNRHR] (agonist, full agonist; pKi 9.1-9.3; human; PMID 26398856)
- GnRH1 receptor [GNRHR] (agonist, full agonist; pKd 9.4-9.7; human; PMID 26398856)

Ligand: alarelin